BioModels MODEL6963432821: Zager2007_Genistein_Biliary_Excretion

Publication: PMID 17024552

This the model from the article without the time delays:
A Delayed Nonlinear PBPK Model for Genistein Dosimetry in Rats.
Zager MG, Schlosser PM, Tran HT. Bull Math Biol. 2007 Jan;69(1):93-117. Pubmed ID: 17024552 , doi: 0.1007/s11538-006-9068-x .
Abstract: Genistein is an endocrine-active compound (EAC) found in soy products. It has been linked to beneficial effects such as mammary tumor growth suppression and adverse endocrine-related effects such as reduced birth weight in rats and humans. In its conjugated form, genistein is excreted in the bile, which is a significant factor in its pharmacokinetics. Experimental data suggest that genistein induces a concentration-dependent suppression of biliary excretion. In this article, we describe a physiologically based pharmacokinetic (PBPK) model that focuses on biliary excretion with the goal of accurately simulating the observed suppression. The mathematical model is a system of nonlinear differential equations with state-dependent delay to describe biliary excretion. The model was analyzed to examine local existence and uniqueness of a solution to the equations. Furthermore, unknown parameters were estimated, and the mathematical model was compared against published experimental data.
This model was taken from the CellML repository and automatically converted to SBML.
Both the CellML version and the converted SBML version do not contain the time dalays of the original model.
The original model was: Zager, Schlosser, Tran, 2007 version03
The original CellML model was created and curated by:
Lloyd, Catherine, May
c.lloyd(at)auckland.ac.nz
The University of Auckland, Bioengineering Institute


Rules and equations
- Qt = 14.1 * m_rat^0.75
- d(Cgen_pp)/dt = (Qpp * H_Cgen_B * Cgen_B - Qpp * H_Cgen_pp * Cgen_pp / Ppp) / Vpp
- d(Cgen_rp)/dt = (Qrp * H_Cgen_B * Cgen_B - Qrp * H_Cgen_rp * Cgen_rp / Prp) / Vrp - kgen_urine * H_Cgen_rp * Cgen_rp
- d(Cgen_l)/dt = (Ql * H_Cgen_B * Cgen_B - (Ql + QGI) * H_Cgen_l * Cgen_l / Pl + vinf + QGI * H_Cgen_GI * Cgen_GI / Prp) / Vl - Vmax * H_Cgen_l * Cgen_l / (Km + H_Cgen_l * Cgen_l)
- d(Cgen_GI)/dt = (QGI * H_Cgen_B * Cgen_B - QGI * H_Cgen_GI * Cgen_GI / Prp) / VGI
- d(Ccon_l)/dt = Vmax * H_Cgen_l * Cgen_l / (Km + H_Cgen_l * Cgen_l) - (kbile * H_Ccon_l * Ccon_l + (Ql + QGI) * (H_Ccon_l * Ccon_l - H_Ccon_ROB * Ccon_ROB) / Vl)
- d(Ccon_ROB)/dt = (Ql + QGI) * (H_Ccon_l * Ccon_l - H_Ccon_ROB * Ccon_ROB) / VROB - kcon_urine * H_Ccon_ROB * Ccon_ROB
- d(Acon_b)/dt = kbile * H_Ccon_l * Ccon_l * Vl
- H_Cgen_pp = {0 if Cgen_pp < 0; otherwise 1}
- Qpp = 0.528 * Qt
- H_Cgen_rp = {0 if Cgen_rp < 0; otherwise 1}
- Qrp = 0.289 * Qt
- H_Cgen_l = {0 if Cgen_l < 0; otherwise 1}
- Ql = 0.03 * Qt
- H_Cgen_GI = {0 if Cgen_GI < 0; otherwise 1}
- QGI = 0.153 * Qt
- H_Ccon_l = {0 if Ccon_l < 0; otherwise 1}
- H_Ccon_ROB = {0 if Ccon_ROB < 0; otherwise 1}
- d_t_Cgen_l = tbasal + cgen * H_Cgen_l * Cgen_l * exp(-time / ct)
- Cgen_B = (Qrp * H_Cgen_rp * Cgen_rp / Prp + Qpp * H_Cgen_pp * Cgen_pp / Ppp + (Ql + QGI) * H_Cgen_l * Cgen_l / Pl) / Qt
- H_Cgen_B = {0 if Cgen_B < 0; otherwise 1}
- vinf = {cv * F if time < epsilon and time >= 0; cv * G if time <= 1 - epsilon and time >= epsilon; cv * H if time <= 1 and time > 1 - epsilon; cv * I if time <= 1 + 5 / 60 and time > 1}
- F = (-2) / epsilon^3 * time^3 + 3 / epsilon^2 * time^2
- G = 1
- H = 3 * (1 - time)^2 / epsilon^2 - 2 * (1 - time)^3 / epsilon^3
- I = 0

Parameters
Cgen_pp = 0 micromolar; Ppp = 0.59; Vpp = 0.188 litre; Cgen_rp = 0 micromolar; Prp = 1.94; Vrp = 0.012 litre; kgen_urine = 9.5 first order rate constant; Cgen_l = 0 micromolar; Vl = 0.0092 litre; Pl = 3.61; Cgen_GI = 0 micromolar; VGI = 0.011 litre
Ccon_l = 0 micromolar; Ccon_ROB = 0 micromolar; VROB = 0.2408 litre; kcon_urine = 0 first order rate constant; Acon_b = 0 micromole; tbasal = 0.0865 hour; ct = 1.0107 hour; cgen = 0.06561 litre per hour per micromole; Vmax = 25.25 micromolar per hour; Km = 0.6231 micromolar; kbile = 111.72 first order rate constant; cv = 1 micromole per hour
epsilon = 0.1 hour; m_rat = 0.25